Curated chemical-gene interactions, Comparative Toxicogenomics Database
Organism: Mus musculus

Interactions in context:
- the compound inhibits the reaction [BDNF protein promotes the reaction [BRD4 protein binds to ARC promoter]] (PMID 26301327)
- the compound inhibits the reaction [BDNF protein results in increased expression of ARC mRNA] (PMID 26301327)
- the compound inhibits the reaction [BDNF protein results in increased expression of ARC protein] (PMID 26301327)
- the compound inhibits the reaction [BDNF protein promotes the reaction [BRD4 protein binds to FOS promoter]] (PMID 26301327)
- the compound inhibits the reaction [BDNF protein promotes the reaction [BRD4 protein binds to NR4A1 promoter]] (PMID 26301327)
- the compound inhibits the reaction [BDNF protein results in increased expression of FOS mRNA] (PMID 26301327)
- the compound inhibits the reaction [BDNF protein results in increased expression of NR4A1 mRNA] (PMID 26301327)
- the compound inhibits the reaction [BDNF protein results in increased phosphorylation of BRD4 protein] (PMID 26301327)

Effects on cell and tissue processes:
- the compound results in decreased action potential, in Hippocampus, Pyramidal Cells (PMID 26917740)

Compound: 4,5,6,7-tetrabromobenzotriazole (MeSH C405354)
